NAD(+) biosynthesis in Helicobacter pylori (strain P12)

Class: Cofactor biosynthesis

Sub-pathway: deamido-NAD(+) from nicotinate D-ribonucleotide
Step 1 of 1: Probable nicotinate-nucleotide adenylyltransferase, gene nadD (HPP12_1300), UniProt B6JNH4, EC 2.7.7.18
  nicotinate beta-D-ribonucleotide + ATP + H(+) = deamido-NAD(+) + diphosphate [RHEA:22860]
  Evidence for the pathway: by sequence model

Sub-pathway: NAD(+) from deamido-NAD(+) (ammonia route)
Step 1 of 1: NH(3)-dependent NAD(+) synthetase, gene nadE (HPP12_0327), UniProt B6JKQ6, EC 6.3.1.5
  deamido-NAD(+) + NH4(+) + ATP = AMP + diphosphate + NAD(+) + H(+) [RHEA:21188]
  Evidence for the pathway: by sequence model
